Inositol phosphate metabolism in an organism that the file does not name
Subsystem of OptFlux repository model iLB1027, a genome-scale metabolic model of an organism that the file does not name. It holds 11 reactions and 13 genes.
The model file names no subsystems; reactions are grouped by the subsystem or pathway that their identifiers have in BiGG, VMH, KEGG or MetaCyc, so a group may be only a fragment of its pathway.

1. Myo-inositol-3-phosphate synthase, EC 5.5.1.4
   D-Glucose 6-phosphate → 1D-myo-Inositol 3-phosphate  (cytoplasm)
   Genes: G_301732

2. 1D-myo-Inositol 3-phosphate phosphohydrolase, EC 3.1.3.25
   1D-myo-Inositol 3-phosphate + H2O → Phosphate + myo-Inositol  (cytoplasm)
   Genes: G_305374

3. 1D-myo-Inositol 3-phosphate phosphohydrolase, EC 3.1.3.25
   1D-myo-Inositol 3-phosphate + H2O → Phosphate + myo-Inositol  (mitochondrion)
   Genes: G_302448

4. 1D-myo-Inositol 3-phosphate phosphohydrolase, EC 3.1.3.25
   1D-myo-Inositol 3-phosphate + H2O → myo-Inositol + Phosphate  (chloroplast)
   Genes: G_300761

5. Phosphatidylinositol 3-kinase (16:1(9Z)/16:0)
   ATP + phosphatidylinositol(16:1(9Z)/16:0) → ADP + H+ + 1-Phosphatidyl-1D-myo-inositol 3-phosphate(16:1(9Z)/16:0)  (cytoplasm)
   Genes: G_301033

6. Phosphatidylinositol 3-phosphatase (16:1(9Z)/16:0)
   1-Phosphatidyl-1D-myo-inositol 3-phosphate(16:1(9Z)/16:0) + H2O → Phosphate + phosphatidylinositol(16:1(9Z)/16:0)  (cytoplasm)
   Genes: G_307327

7. Phosphatidylinositol 4-kinase (16:1(9Z)/16:0)
   ATP + phosphatidylinositol(16:1(9Z)/16:0) → ADP + H+ + 1-Phosphatidyl-1D-myo-inositol 4-phosphate(16:1(9Z)/16:0)  (cytoplasm)
   Genes: G_307105

8. Phosphatidylinositol-4-phosphate 5-kinase (16:1(9Z)/16:0)
   ATP + 1-Phosphatidyl-1D-myo-inositol 4-phosphate(16:1(9Z)/16:0) → 1-Phosphatidyl-1D-myo-inositol 4,5-bisphosphate(16:1(9Z)/16:0) + ADP + H+  (cytoplasm)
   Genes: G_311147 or G_302357

9. Phosphatidylinositol specific phospholipase C (16:1(9Z)/16:0)
   1-Phosphatidyl-1D-myo-inositol 4,5-bisphosphate(16:1(9Z)/16:0) + H2O → H+ + 1,2-Diacyl-sn-glycerol(16:1(9Z)/16:0) + D-myo-Inositol 1,4,5-trisphosphate  (cytoplasm)
   Genes: G_301099 or G_300588

10. inositol-polyphosphate multikinase
   2 ATP + D-myo-Inositol 1,4,5-trisphosphate → 2 ADP + 2 H+ + 1D-myo-Inositol 1,3,4,5,6-pentakisphosphate  (cytoplasm)
   Genes: G_303716

11. Phosphatidylinositol-4-phosphate 5-phosphatase (16:1(9Z)/16:0)
   1-Phosphatidyl-1D-myo-inositol 4,5-bisphosphate(16:1(9Z)/16:0) + H2O → Phosphate + 1-Phosphatidyl-1D-myo-inositol 4-phosphate(16:1(9Z)/16:0)  (cytoplasm)
   Genes: G_311464